Reaction: 3'-Phosphoadenylyl sulfate + (24S)-Hydroxycholesterol 24-sulfate <-> H+ + Adenosine 3',5'-bisphosphate + (24S)-Hydroxycholesterol 3,24-disulfate (SABIO-RK)

Homo sapiens: alcohol sulfotransferase (EC 2.8.2.2), SULT2A1 (Q06520). Source: 24-hydroxycholesterol sulfation by human cytosolic sulfotransferases: formation of monosulfates and disulfates, molecular modeling, sulfatase sensitivity, and inhibition of liver x receptor activation (PMID 19589875).
  3'-Phosphoadenylyl sulfate + (24S)-Hydroxycholesterol 24-sulfate => H+ + (24S)-Hydroxycholesterol 3,24-disulfate + Adenosine 3',5'-bisphosphate; recombinant; pH 7.4, 37 °C; Vmax 4417 mol s^-1 mol^-1, concentration((24S)-Hydroxycholesterol 24-sulfate) 5e-08 to 3e-07 M, Km((24S)-Hydroxycholesterol 24-sulfate) 1e-07 M, concentration(3'-Phosphoadenylyl sulfate) 1e-05 M, kcat 40.17 s^-1